Causal interactions from proteomic profiles: Molecular data meet pathway knowledge
Causal interactions from proteomic profiles: Molecular data meet pathway knowledge. Özgün Babur, et al. Patterns (N Y). 2021 Jun 11;2(6):100257. PMC8212145, F4

Results for CPTAC breast cancer(A) A subgraph of the correlation-based causal network with phospho regulations focused on the upstream regulators of proteins that are implicated in breast cancer as provided by the COSMIC Cancer Gene Census (CGS) database. There are 43 genes in CGS annotated with breast cancer, for 11 of which we identify phosphorylation regulators.(B) Subgraph of the correlation-based causal network with expression regulations where RNA-seq changes are explained by upstream proteomic changes, focused on the neighborhood of proteins with significant downstream.(C) Luminal A and luminal B subtypes are collectively compared with the basal-like subtype. Only the ESR1 downstream relations are shown.

Possible Homo sapiens genes, matched automatically to the figure's text: PRKCA, PRKCD, EP300, PGR, ATR, MAP3K7, NBN, BRCA1, PRF1, ABCA3, AR, CCND1, FOXA1, FOXP1, HSPB1, KCTD6, NRIP1, GREB1, PMAIP1, PISD, TFF1, RARA, XBP1, ATM, RPS6KA4, CD24, PRKDC, IKBKE, LAMA1, LAMB1, CCR1, CASP1, CIITA, CD40LG, IFNG, IRF7, MTOR, SHC1, SRC, STAT2, PML, TBX21, IL12RB2, KRAS, LCK, PRKCB, CDH3, CXCL1, FOXC1, PPP2CB, MYB, RB1, CDKN1A, MAPK14, CAMK4, INCENP, MMP14, MMP9, STARD7, KRT19, TPX2, TCF7L2, ESR1, RPS6KA3, ZEB1, GFER, CXADR, PTGS2, ELANE, TOM1, PRTN3, ETS1, FLT1
Possible Mus musculus genes, matched automatically to the figure's text: Prkca, Prkcd, Ep300, Pgr, Atr, Map3k7, Nbn, Brca1, Prf1, Abca3, Ar, Ccnd1, Foxa1, Foxp1, Hspb1, Kctd6, Nrip1, Greb1, Pmaip1, Pisd, Coc, Tff1, Rara, Xbp1, Sfi1, Atm, Rps6ka4, Prkdc, Ikbke, Lama1, Lamb1, Ccr1, Casp1, Ciita, Cd40lg, Ifng, Irf7, Mtor, Shc1, Src, Stat2, Pml, Tbx21, Il12rb2, Kras, Lck, Prkcb, Cdh3, Cxcl1, Foxc1, Ppp2cb, Myb, Rb1, Mapk14, Camk4, Incenp, Mmp14, Mmp9, Stard7, Krt19, Tpx2, Tcf7l2, Esr1, Rps6ka3, Zeb1, Gfer, Cxadr, Ptgs2, Elane, Tom1, Prtn3, Ets1, Flt1
